# CDC2-PCNA-CCNB1-GADD45B complex

Organism: Homo sapiens

## Subunits
G2/mitotic-specific cyclin-B1 (CCNB1, UniProt P14635). Essential for the control of the cell cycle at the G2/M (mitosis) transition.
Cell division protein kinase 1 (CDK1, UniProt P06493), EC 2.7.11.22; 2.7.11.23. Plays a key role in the control of the eukaryotic cell cycle. It is required in higher cells for entry into S-phase and mitosis. p34 is a component of the kinase complex that phosphorylates the repetitive C-terminus of RNA polymerase II
Growth arrest and DNA damage-inducible protein GADD45 beta (GADD45B, UniProt O75293). Involved in the regulation of growth and apoptosis. Mediates activation of stress-responsive MTK1/MEKK4 MAPKKK.
Proliferating cell nuclear antigen (PCNA, UniProt P12004)

## Regulation
CDC2-PCNA-CCNB1-GADD45B complex activates (+) [G1/S-specific cyclin-D1:Cyclin-dependent kinase 4:Proliferating cell nuclear antigen]